Pathway figure: Mechanisms of Resistance to EGFR TKIs and Development of a New Generation of Drugs in Non-Small-Cell Lung Cancer.
Paper: Mechanisms of Resistance to EGFR TKIs and Development of a New Generation of Drugs in Non-Small-Cell Lung Cancer. Takayuki Kosaka, et al. J Biomed Biotechnol. 2011;2011:165214. PMC3114474, Figure 1
Candidate Homo sapiens genes, from OCR of the figure and alias matching: EGFR, ERBB3, HGF

Caption: Mechanism of acquired resistance to EGFR-TKI (modified from reviews of Mitsudomi and Yataba [] and Yano []). (a) Survival signal through the PI3K/Akt pathway in NSCLC cells with an EGFR activating mutation (star). (b) EGFR-TKI inhibits phosphorylation of EGFR and the survival signal is shut down, leading to apoptosis of cells. (c) Secondary T790M mutation prevents binding of EGFR-TKI to EGFR, resulting in cell survival. (d) Amplified MET causes phosphorylation of ERBB3. Even when phosphorylation of EGFR is inhibited by EGFR-TKI, activation of the PI3K/Akt pathway is maintained through ERBB3. (e) HGF induces activation of the PI3K/Akt pathway through MET; this activation is independent of ERBB3 or EGFR.
